Ortholog: microRNA let-7c
KEGG ortholog K17397
Symbol: MIRLET7C

Pathways
- MicroRNAs in cancer (map05206)

Functional classification
- KEGG Orthology (KO) > Brite Hierarchies > Protein families: signaling and cellular processes > Exosome
- KEGG Orthology (KO) > Brite Hierarchies > RNA family > Non-coding RNAs
- Exosome > Exosomal RNA > Exosomal RNA of breast milk
- Exosome > Exosomal RNA > Exosomal RNA of saliva
- Exosome > Exosomal RNA > Exosomal RNA of ovarian cancer cells
- Exosome > Exosomal RNA > Exosomal RNA of renal carcinoma cells
- Exosome > Exosomal RNA > Exosomal RNA of other cancer cells
- Non-coding RNAs > Small non-coding RNA > Micro RNA

Genes in model organisms
- Homo sapiens (human): MIRLET7C
- Mus musculus (house mouse): Mirlet7c-1, Mirlet7c-2
- Rattus norvegicus (rat): Mirlet7c-1, Mirlet7c-2
- Danio rerio (zebrafish): mirlet7c-1, mirlet7c-2

References
- Johnson SM et al. RAS is regulated by the let-7 microRNA family. Cell 120:635-47 (2005) doi:10.1016/j.cell.2005.01.014
- Law YY et al. miR-let-7c-5p and miR-149-5p inhibit proinflammatory cytokine production in osteoarthritis and rheumatoid arthritis synovial fibroblasts. Aging (Albany NY) 13:17227-17236 (2021) doi:10.18632/aging.203201
